Methylcholanthrene
Xenopus laevis, Comparative Toxicogenomics Database, MeSH D008748

Methylcholanthrene results in increased expression of protein:
- CYP1A1 (PMID 12657491)
